Relations of Homo sapiens MLYCD in PathBank, through Pathway Commons
The pairs below are inferred automatically from reactions and complexes. Any citations are for those, not for the pair itself.

MLYCD catalyses a step that precedes the step catalysed by AANAT [PMID 8661026, 10455107, 10722724, 13084583]; AWAT1; DGAT1; FASN [PMID 2669958, 11756679, 15507492]; NAT2 [PMID 10455107].